Organism: Homo sapiens
Category: Metabolite Pathway / Metabolic

## Summary
Pinacidil is a drug that is not metabolized by the human body as determined by current research and biotransformer analysis. Pinacidil passes through the liver and is then excreted from the body mainly through the kidney.

## Proteins
Solute carrier organic anion transporter family member 1B1 (SLCO1B1, Q9Y6L6)

## Compounds and other labels in the diagram
Liver

## References
PMID 29126136, PMID 10358072, PMID 10601278, PMID 10644574

Pathway: Pinacidil Drug Metabolism (SMP0130666, PW132334)